Relations of Homo sapiens MTRNR2L8 in Comparative Toxicogenomics Database, through Pathway Commons

MTRNR2L8 is affected by Delta(9)-tetrahydrocannabinol [PMID 29691375]; beauvericin [PMID 36016515]; bis(2-ethylhexyl) phthalate [PMID 28412506]; doxorubicin [PMID 29803840]; iron dichloride [PMID 35984750]; lead(0) [PMID 28903495]; sunitinib [PMID 31533062].